Text mining of the figure suggests these Homo sapiens genes: PINK1, PHB2, RIPK1, RIPK3, MLKL

Paper: PMC12824918
Pathway figure: The protective mechanism of PHB2 against IVDDUnder inflammatory conditions in IVDD, activation of the TNF receptor (TNFR) triggers the RIPK1/RIPK3/MLKL signaling cascade, leading to necroptosis and mitochondrial damage
